RHEA:39663: F420H2:quinone oxidoreductase

Enzyme classification: EC 1.1.98.4, F420H2:quinone oxidoreductase
Equation: oxidized coenzyme F420-(gamma-L-Glu)(n) + a quinol + H(+) = reduced coenzyme F420-(gamma-L-Glu)(n) + a quinone
Left side:
- oxidized coenzyme F420-(gamma-L-Glu)(n): POLYMER:12939; formula C19H19N3O12P(C5H6NO3)n, charge (-3)(-1)n; polymer of CHEBI:133980
- a quinol [hydroquinones]: CHEBI:24646; formula C6H2O2R4, charge 0; SMILES [1*]c1c([2*])c(O)c([3*])c([4*])c1O
- H(+) [hydron]: CHEBI:15378; formula H, charge 1; SMILES [H+]
Right side:
- reduced coenzyme F420-(gamma-L-Glu)(n): POLYMER:14378; formula C19H22N3O12P(C5H6NO3)n, charge (-2)(-1)n; polymer of CHEBI:139511
- a quinone [1,4-benzoquinones]: CHEBI:132124; formula C6O2R4, charge 0; SMILES [1*]C1=C([2*])C(=O)C([3*])=C([4*])C1=O
Status: approved, chemically balanced.
Gene Ontology function: GO:0052755 coenzyme F420H2:quinone oxidoreductase activity
Cross-references: KEGG R10572; MetaCyc RXN-14920

Enzymes curated in Swiss-Prot (9 proteins, 3 organisms):
- Mycobacterium tuberculosis (strain ATCC 25618 / H37Rv): Rv3178, Putative F420H(2)-dependent quinone reductase Rv3178 (O53328; by similarity); Rv1558, F420H(2)-dependent quinone reductase Rv1558 (P9WP11; experimental; PMID:23240649); Rv1261c, F420H(2)-dependent quinone reductase Rv1261c (P9WP13; experimental; PMID:23240649); ddn, Deazaflavin-dependent nitroreductase (P9WP15; experimental; PMID:23240649)
- Mycobacterium bovis (strain ATCC BAA-935 / AF2122/97): BQ2027_MB1292C, Putative F420H(2)-dependent quinone reductase Mb1292c (P64788; by similarity); BQ2027_MB1584, Putative F420H(2)-dependent quinone reductase Mb1584 (P64876; by similarity)
- Mycobacterium tuberculosis (strain CDC 1551 / Oshkosh): MT1609, F420H(2)-dependent quinone reductase MT1609 (P9WP10; by similarity); MT1299, F420H(2)-dependent quinone reductase MT1299 (P9WP12; by similarity); ddn, Deazaflavin-dependent nitroreductase (P9WP14; by similarity)

Literature: PMID:8055920, PMID:10971593
